One subsystem of Gautam2020-Metabolic network of Thermotoga sp. Strain RQ7 (BioModels BIOMD0000001092), a genome-scale metabolic model of Thermotoga sp. RQ7: 14 reactions and 18 genes.
The model assigns no subsystems; reactions are grouped by the KEGG pathway of their KEGG reaction, so a group may be only a fragment of its pathway.

1. NAD kinase, EC 2.7.1.23
   ATP + NAD -> ADP + H + NADP  (cytosol)
   Genes: TRQ7_RS05990

2. L-aspartate oxidase, EC 1.4.1.21
   L-Aspartate + NAD -> 2 H + Iminoaspartate + NADH; Nicotinamide adenine dinucleotide - reduced  (cytosol)
   Genes: TRQ7_RS02040 or TRQ7_RS06220

3. Quinolinate synthase, EC 2.5.1.72
   Glycerone_phosphate + Iminoaspartate -> 2 H2O + Phosphate + Quinolinate  (cytosol)
   Genes: TRQ7_RS05065

4. Nicotinate-nucleotide diphosphorylase (carboxylating), EC 2.4.2.19
   2 H + 5-Phospho-alpha-D-ribose 1-diphosphate + Quinolinate -> CO2 + Nicotinate D-ribonucleotide + Diphosphate  (cytosol)
   Genes: TRQ7_RS05060

5. Nicotinate-nucleotide adenylyltransferase, EC 2.7.7.18, 2.7.7.1
   ATP + H + Nicotinate D-ribonucleotide <-> Deamino-NAD+ + Diphosphate  (cytosol)
   Genes: TRQ7_RS04420

6. NAD synthase (nh3), EC 6.3.5.1, 6.3.1.5
   ATP + Deamino-NAD+ + Ammonium -> AMP + H + NAD + Diphosphate  (cytosol)
   Genes: TRQ7_RS07955 or TRQ7_RS01475

7. 5'-nucleotidase, EC 3.1.3.5, 3.1.3.-
   H2O + Nicotinate D-ribonucleotide -> Phosphate + Nicotinate D-ribonucleoside  (cytosol)
   Genes: TRQ7_RS05405 or TRQ7_RS04975

8. Nucleotide phosphatase, EC 2.4.2.1
   H + Nicotinate + alpha-D-Ribose 1-phosphate <-> Phosphate + Nicotinate D-ribonucleoside  (cytosol)
   Genes: TRQ7_RS05645 or TRQ7_RS06010

9. NADPH:NAD+ oxidoreductase, EC 1.6.1.1, 1.6.1.2, 1.6.1.3
   NAD + NADPH <-> NADH; Nicotinamide adenine dinucleotide - reduced + NADP  (cytosol)
   Genes: TRQ7_RS09100 or TRQ7_RS04825 or TRQ7_RS04830 or TRQ7_RS06715

10. Nicotinamide ribonucleotide phosphohydrolase, EC 3.1.3.5, 3.1.3.-
   H2O + NMN -> Phosphate + N-Ribosylnicotinamide  (cytosol)
   Genes: TRQ7_RS05405 or TRQ7_RS04975

11. Purine nucleoside phosphorylase, EC 2.4.2.1
   Phosphate + N-Ribosylnicotinamide <-> H + Nicotinamide + alpha-D-Ribose 1-phosphate  (cytosol)
   Genes: TRQ7_RS05645 or TRQ7_RS06010

12. Nicotinamidase, EC 3.5.1.19
   H2O + Nicotinamide -> Nicotinate + Ammonium  (cytosol)
   Genes: TRQ7_RS02425

13. Nicotinic acid mononucleotide pyrophosphorylase, EC 6.3.4.21
   ATP + H2O + Nicotinate + 5-Phospho-alpha-D-ribose 1-diphosphate -> ADP + Nicotinate D-ribonucleotide + Phosphate + Diphosphate  (cytosol)
   Genes: TRQ7_RS02430

14. Nicotinamide-nucleotide adenylyltransferase, EC 2.7.7.18, 2.7.7.1
   ATP + H + NMN <-> NAD + Diphosphate  (cytosol)
   Genes: TRQ7_RS04420

Subsystem: Nicotinate and nicotinamide metabolism